Reaction catalysed:
- 11-hydroxysugiol + reduced [NADPH--hemoprotein reductase] + O2 = 11,20-dihydroxysugiol + oxidized [NADPH--hemoprotein reductase] + H2O + H(+)
Rhea reactions: 11-hydroxysugiol + reduced [NADPH--hemoprotein reductase] + O2 = 11,20-dihydroxysugiol + oxidized [NADPH--hemoprotein reductase] + H2O + H(+) (RHEA:55464); 11-hydroxyferruginol + reduced [NADPH--hemoprotein reductase] + O2 = 11,20-dihydroxyferruginol + oxidized [NADPH--hemoprotein reductase] + H2O + H(+) (RHEA:55468)
Cofactors recorded on its proteins: heme (1)
Pathways recorded on its proteins:
- Secondary metabolite biosynthesis; terpenoid biosynthesis (1)

Swiss-Prot proteins (1 in 1 organisms):
- Salvia miltiorrhiza (Chinese sage): CYP76AK1 (A0A125QZE2)

This is EC 1.14.14.67, 11-hydroxysugiol 20-monooxygenase.
Other names: CYP76AK1
Class: Oxidoreductases (EC 1.-.-.-) > Acting on paired donors, with incorporation or reduction of molecular oxygen. The oxygen incorporated need not be derived from O2 (EC 1.14.-.-) > With reduced flavin or flavoprotein as one donor, and incorporation of one atom of oxygen (EC 1.14.14.-)
Comments:
- A cytochrome P450 (heme-thiolate) protein isolated from the plant Salvia miltiorrhiza (danshen).
- The enzyme also oxidizes 11-hydroxyferruginol to 11,20-dihydroxyferruginol.
